Regulator: PUT3
Species: Saccharomyces cerevisiae S288C
Database: Saccharomyces Genome Database
Regulator gene: YKL015W, Put3p

Targets (54):
- PHO11 (YAR071W), acid phosphatase PHO11: chromatin immunoprecipitation-chip, cellular response to heat
- FUS3 (YBL016W), mitogen-activated serine/threonine-protein kinase FUS3: chromatin immunoprecipitation-chip, cellular response to heat
- POP8 (YBL018C), ribonuclease P: chromatin immunoprecipitation-chip, cellular response to heat
- KIP1 (YBL063W), Kip1p: chromatin immunoprecipitation-chip
- PRX1 (YBL064C), thioredoxin peroxidase PRX1: chromatin immunoprecipitation-chip
- TEC1 (YBR083W), Tec1p: chromatin immunoprecipitation-chip, cellular response to heat
- KAR4 (YCL055W), Kar4p: chromatin immunoprecipitation-chip, cellular response to heat
- VBA3 (YCL069W), basic amino acid transporter: chromatin immunoprecipitation-chip, cellular response to heat
- DHH1 (YDL160C), DExD/H-box ATP-dependent RNA helicase DHH1: chromatin immunoprecipitation-chip, cellular response to heat
- PHO13 (YDL236W), 4-nitrophenylphosphatase: chromatin immunoprecipitation-chip, cellular response to heat
- YDR061W, uncharacterized protein: chromatin immunoprecipitation-chip, cellular response to heat
- GIC2 (YDR309C), Gic2p: chromatin immunoprecipitation-chip, cellular response to heat
- MFA1 (YDR461W), mating pheromone a: chromatin immunoprecipitation-chip, cellular response to heat
- UTR2 (YEL040W), chitin transglycosylase UTR2: chromatin immunoprecipitation-chip, cellular response to heat
- UBP5 (YER144C), putative ubiquitin-specific protease UBP5: chromatin immunoprecipitation-chip, cellular response to heat
- BEM2 (YER155C), GTPase-activating protein BEM2: chromatin immunoprecipitation-chip, cellular response to heat
- STE2 (YFL026W), alpha-factor pheromone receptor STE2: chromatin immunoprecipitation-chip, cellular response to heat
- GYP8 (YFL027C), GTPase-activating protein GYP8: chromatin immunoprecipitation-chip, cellular response to heat
- AGA2 (YGL032C), Aga2p: chromatin immunoprecipitation-chip, cellular response to heat
- TYW3 (YGL050W), tRNA methyltransferase TYW3: chromatin immunoprecipitation-chip, cellular response to heat
- GPA1 (YHR005C), guanine nucleotide-binding protein subunit alpha: chromatin immunoprecipitation-chip, cellular response to heat
- PUT2 (YHR037W), 1-pyrroline-5-carboxylate dehydrogenase: chromatin immunoprecipitation-chip; microarray RNA expression level
- STE12 (YHR084W), homeodomain family transcription factor STE12: chromatin immunoprecipitation-chip, cellular response to heat
- FMO1 (YHR176W), N,N-dimethylaniline monooxygenase: chromatin immunoprecipitation-chip, cellular response to heat
- YHR214C-C, gag protein: chromatin immunoprecipitation-chip, cellular response to heat
- BAR1 (YIL015W), aspartyl protease BAR1: chromatin immunoprecipitation-chip, cellular response to heat
- AVT7 (YIL088C), Avt7p: chromatin immunoprecipitation-chip, cellular response to heat
- PRM5 (YIL117C), pheromone-regulated protein PRM5: chromatin immunoprecipitation-chip, cellular response to heat
- SIM1 (YIL123W), putative glucosidase SIM1: chromatin immunoprecipitation-chip, cellular response to heat
- DAL2 (YIR029W), allantoicase: chromatin immunoprecipitation-chip, cellular response to heat
- NRE1 (YIR035C), sepiapterin reductase family protein: chromatin immunoprecipitation-chip, cellular response to heat
- MCO6 (YJL127C-B), Mco6p: chromatin immunoprecipitation-chip, cellular response to heat
- RFA3 (YJL173C), Rfa3p: chromatin immunoprecipitation-chip, cellular response to heat
- CDC6 (YJL194W), AAA family ATPase CDC6: chromatin immunoprecipitation-chip, cellular response to heat
- ELO1 (YJL196C), fatty acid elongase ELO1: chromatin immunoprecipitation-chip, cellular response to heat
- CWP2 (YKL096W-A), Cwp2p: chromatin immunoprecipitation-chip, cellular response to heat
- STE3 (YKL178C), Ste3p: microarray RNA expression level
- STE6 (YKL209C), ATP-binding cassette a-factor transporter STE6: chromatin immunoprecipitation-chip, cellular response to heat
- NFG1 (YLR042C), Nfg1p: chromatin immunoprecipitation-chip, cellular response to heat
- RAX2 (YLR084C), Rax2p: chromatin immunoprecipitation-chip, cellular response to heat
- MET17 (YLR303W), bifunctional cysteine synthase/O-acetylhomoserine aminocarboxypropyltransferase MET17: microarray RNA expression level
- SST2 (YLR452C), GTPase-activating protein SST2: chromatin immunoprecipitation-chip, cellular response to heat
- MFA2 (YNL145W), mating pheromone a: chromatin immunoprecipitation-chip, cellular response to heat
- FOL1 (YNL256W), trifunctional dihydropteroate synthetase/dihydrohydroxymethylpterin pyrophosphokinase/dihydroneopterin aldolase FOL1: chromatin immunoprecipitation-chip, cellular response to heat
- PCL1 (YNL289W), Pcl1p: chromatin immunoprecipitation-chip, cellular response to heat
- CLA4 (YNL298W), serine/threonine protein kinase CLA4: chromatin immunoprecipitation-chip, cellular response to heat
- CPR8 (YNR028W), peptidylprolyl isomerase family protein CPR8: chromatin immunoprecipitation-chip, cellular response to heat
- AGA1 (YNR044W), Aga1p: chromatin immunoprecipitation-chip, cellular response to heat
- NOG2 (YNR053C), putative GTPase NOG2: microarray RNA expression level
- MET22 (YOL064C), 3'(2'),5'-bisphosphate nucleotidase: chromatin immunoprecipitation-chip, cellular response to heat
- RUP1 (YOR138C), Rup1p: chromatin immunoprecipitation-chip, cellular response to heat
- MCH5 (YOR306C), riboflavin transporter: chromatin immunoprecipitation-chip; microarray RNA expression level
- ELP4 (YPL101W), Elongator subunit ELP4: chromatin immunoprecipitation-chip, cellular response to heat
- AXL1 (YPR122W), Axl1p: chromatin immunoprecipitation-chip, cellular response to heat
